Lipopolysaccharides (part 34 of 46)
Homo sapiens, Comparative Toxicogenomics Database, MeSH D008070

- [S-(1,2-dichlorovinyl)cysteine co-treated with Lipopolysaccharides] results in increased expression of RPL23AP93 mRNA (PMID 35811015)
- [S-(1,2-dichlorovinyl)cysteine affects the susceptibility to Lipopolysaccharides] which results in increased expression of RPL34-DT mRNA (PMID 35811015)
- [S-(1,2-dichlorovinyl)cysteine affects the susceptibility to Lipopolysaccharides] which results in increased expression of RPL35AP26 mRNA (PMID 35811015)
- [S-(1,2-dichlorovinyl)cysteine co-treated with Lipopolysaccharides] results in increased expression of RPL7P24 mRNA (PMID 35811015)
- [S-(1,2-dichlorovinyl)cysteine affects the susceptibility to Lipopolysaccharides] which results in increased expression of RPL7P38 mRNA (PMID 35811015)
- [S-(1,2-dichlorovinyl)cysteine affects the susceptibility to Lipopolysaccharides] which results in increased expression of RPL7P50 mRNA (PMID 35811015)
- [S-(1,2-dichlorovinyl)cysteine co-treated with Lipopolysaccharides] results in increased expression of RPL7P50 mRNA (PMID 35811015)
- [S-(1,2-dichlorovinyl)cysteine affects the susceptibility to Lipopolysaccharides] which results in increased expression of RPLP1P6 mRNA (PMID 35811015)
- [S-(1,2-dichlorovinyl)cysteine affects the susceptibility to Lipopolysaccharides] which results in increased expression of RPP38-DT mRNA (PMID 35811015)
- [S-(1,2-dichlorovinyl)cysteine co-treated with Lipopolysaccharides] results in increased expression of RPP38-DT mRNA (PMID 35811015)
- [S-(1,2-dichlorovinyl)cysteine affects the susceptibility to Lipopolysaccharides] which results in increased expression of RPS26P21 mRNA (PMID 35811015)
- [S-(1,2-dichlorovinyl)cysteine affects the susceptibility to Lipopolysaccharides] which results in increased expression of RPS2P36 mRNA (PMID 35811015)
- S-(1,2-dichlorovinyl)cysteine inhibits the reaction [Lipopolysaccharides results in decreased expression of RPS7P12 mRNA] (PMID 35811015)
- Lipopolysaccharides promotes the reaction [Propofol results in increased expression of RPSA mRNA] (PMID 35953652)
- [S-(1,2-dichlorovinyl)cysteine affects the susceptibility to Lipopolysaccharides] which results in increased expression of RRAD mRNA (PMID 35811015)
- Plant Extracts affects the reaction [Lipopolysaccharides affects the expression of RRM2 mRNA] (PMID 28070326)
- [S-(1,2-dichlorovinyl)cysteine co-treated with Lipopolysaccharides] results in increased expression of RSAD2 mRNA (PMID 35811015)
- S-(1,2-dichlorovinyl)cysteine inhibits the reaction [Lipopolysaccharides results in increased expression of RSAD2 mRNA] (PMID 35811015)
- [S-(1,2-dichlorovinyl)cysteine affects the susceptibility to Lipopolysaccharides] which results in increased expression of RSPH10B mRNA (PMID 35811015)
- [S-(1,2-dichlorovinyl)cysteine affects the susceptibility to Lipopolysaccharides] which results in increased expression of RSPO1 mRNA (PMID 35811015)
- [S-(1,2-dichlorovinyl)cysteine co-treated with Lipopolysaccharides] results in decreased expression of RSPO1 mRNA (PMID 35811015)
- [S-(1,2-dichlorovinyl)cysteine affects the susceptibility to Lipopolysaccharides] which results in increased expression of RTCA-AS1 mRNA (PMID 35811015)
- [S-(1,2-dichlorovinyl)cysteine affects the susceptibility to Lipopolysaccharides] which results in increased expression of RTKN mRNA (PMID 35811015)
- [S-(1,2-dichlorovinyl)cysteine affects the susceptibility to Lipopolysaccharides] which results in increased expression of RTL3 mRNA (PMID 35811015)
- [S-(1,2-dichlorovinyl)cysteine affects the susceptibility to Lipopolysaccharides] which results in increased expression of RTL9 mRNA (PMID 35811015)
- [S-(1,2-dichlorovinyl)cysteine co-treated with Lipopolysaccharides] results in increased expression of RTL9 mRNA (PMID 35811015)
- [S-(1,2-dichlorovinyl)cysteine affects the susceptibility to Lipopolysaccharides] which results in increased expression of RTN4R mRNA (PMID 35811015)
- [S-(1,2-dichlorovinyl)cysteine co-treated with Lipopolysaccharides] results in decreased expression of RTN4R mRNA (PMID 35811015)
- [S-(1,2-dichlorovinyl)cysteine affects the susceptibility to Lipopolysaccharides] which results in increased expression of RTN4RL1 mRNA (PMID 35811015)
- [S-(1,2-dichlorovinyl)cysteine co-treated with Lipopolysaccharides] results in decreased expression of RTN4RL1 mRNA (PMID 35811015)
- [S-(1,2-dichlorovinyl)cysteine affects the susceptibility to Lipopolysaccharides] which results in increased expression of RTP2 mRNA (PMID 35811015)
- Plant Extracts affects the reaction [Lipopolysaccharides affects the expression of RTP4 mRNA] (PMID 28070326)
- [S-(1,2-dichlorovinyl)cysteine co-treated with Lipopolysaccharides] results in decreased expression of RUNDC3A-AS1 mRNA (PMID 35811015)
- [S-(1,2-dichlorovinyl)cysteine affects the susceptibility to Lipopolysaccharides] which results in increased expression of RUNX1T1 mRNA (PMID 35811015)
- [S-(1,2-dichlorovinyl)cysteine affects the susceptibility to Lipopolysaccharides] which results in increased expression of RUNX3 mRNA (PMID 35811015)
- [S-(1,2-dichlorovinyl)cysteine affects the susceptibility to Lipopolysaccharides] which results in increased expression of RXFP1 mRNA (PMID 35811015)
- [S-(1,2-dichlorovinyl)cysteine affects the susceptibility to Lipopolysaccharides] which results in increased expression of RXRA mRNA (PMID 35811015)
- [S-(1,2-dichlorovinyl)cysteine affects the susceptibility to Lipopolysaccharides] which results in increased expression of RXRG mRNA (PMID 35811015)
- [S-(1,2-dichlorovinyl)cysteine affects the susceptibility to Lipopolysaccharides] which results in increased expression of S1PR1 mRNA (PMID 35811015)
- [S-(1,2-dichlorovinyl)cysteine co-treated with Lipopolysaccharides] results in decreased expression of S1PR1 mRNA (PMID 35811015)
- [S-(1,2-dichlorovinyl)cysteine affects the susceptibility to Lipopolysaccharides] which results in increased expression of S1PR3 mRNA (PMID 35811015)
- [S-(1,2-dichlorovinyl)cysteine co-treated with Lipopolysaccharides] results in decreased expression of S1PR5 mRNA (PMID 35811015)
- S-(1,2-dichlorovinyl)cysteine inhibits the reaction [Lipopolysaccharides results in increased expression of SALL1 mRNA] (PMID 35811015)
- [S-(1,2-dichlorovinyl)cysteine co-treated with Lipopolysaccharides] results in decreased expression of SAMD11 mRNA (PMID 35811015)
- [Lipopolysaccharides co-treated with Resveratrol] results in decreased expression of SAMD5 mRNA (PMID 26667767)
- Plant Extracts affects the reaction [Lipopolysaccharides affects the expression of SAMD9 mRNA] (PMID 28070326)
- [S-(1,2-dichlorovinyl)cysteine affects the susceptibility to Lipopolysaccharides] which results in increased expression of SAMD9 mRNA (PMID 35811015)
- S-(1,2-dichlorovinyl)cysteine inhibits the reaction [Lipopolysaccharides results in increased expression of SAMD9L mRNA] (PMID 35811015)
- [S-(1,2-dichlorovinyl)cysteine co-treated with Lipopolysaccharides] results in increased expression of SAPCD1-AS1 mRNA (PMID 35811015)
- [Acetaminophen co-treated with Lipopolysaccharides] affects the expression of SARS2 mRNA (PMID 31059760)
- [S-(1,2-dichlorovinyl)cysteine affects the susceptibility to Lipopolysaccharides] which results in increased expression of SASH3 mRNA (PMID 35811015)
- [S-(1,2-dichlorovinyl)cysteine co-treated with Lipopolysaccharides] results in decreased expression of SASH3 mRNA (PMID 35811015)
- [S-(1,2-dichlorovinyl)cysteine affects the susceptibility to Lipopolysaccharides] which results in increased expression of SAT1 mRNA (PMID 35811015)
- [S-(1,2-dichlorovinyl)cysteine co-treated with Lipopolysaccharides] results in increased expression of SAT1 mRNA (PMID 35811015)
- S-(1,2-dichlorovinyl)cysteine inhibits the reaction [Lipopolysaccharides results in decreased expression of SAXO2 mRNA] (PMID 35811015)
- [S-(1,2-dichlorovinyl)cysteine affects the susceptibility to Lipopolysaccharides] which results in increased expression of SBK1 mRNA (PMID 35811015)
- [S-(1,2-dichlorovinyl)cysteine co-treated with Lipopolysaccharides] results in decreased expression of SBK1 mRNA (PMID 35811015)
- [S-(1,2-dichlorovinyl)cysteine affects the susceptibility to Lipopolysaccharides] which results in increased expression of SBK3 mRNA (PMID 35811015)
- [S-(1,2-dichlorovinyl)cysteine affects the susceptibility to Lipopolysaccharides] which results in increased expression of SBSN mRNA (PMID 35811015)
- [S-(1,2-dichlorovinyl)cysteine co-treated with Lipopolysaccharides] results in increased expression of SBSN mRNA (PMID 35811015)
- [Lipopolysaccharides co-treated with Resveratrol] results in decreased expression of SC5D mRNA (PMID 26667767)
- [S-(1,2-dichlorovinyl)cysteine affects the susceptibility to Lipopolysaccharides] which results in increased expression of SCAMP5 mRNA (PMID 35811015)
- [S-(1,2-dichlorovinyl)cysteine co-treated with Lipopolysaccharides] results in decreased expression of SCAMP5 mRNA (PMID 35811015)
- [Lipopolysaccharides co-treated with Resveratrol] results in increased expression of SCARNA12 mRNA (PMID 26667767)
- [S-(1,2-dichlorovinyl)cysteine affects the susceptibility to Lipopolysaccharides] which results in increased expression of SCAT8 mRNA (PMID 35811015)
- [S-(1,2-dichlorovinyl)cysteine affects the susceptibility to Lipopolysaccharides] which results in increased expression of SCIMP mRNA (PMID 35811015)
- [S-(1,2-dichlorovinyl)cysteine co-treated with Lipopolysaccharides] results in decreased expression of SCIMP mRNA (PMID 35811015)
- [S-(1,2-dichlorovinyl)cysteine co-treated with Lipopolysaccharides] results in decreased expression of SCIN mRNA (PMID 35811015)
- [S-(1,2-dichlorovinyl)cysteine co-treated with Lipopolysaccharides] results in increased expression of SCN11A mRNA (PMID 35811015)
- S-(1,2-dichlorovinyl)cysteine inhibits the reaction [Lipopolysaccharides results in increased expression of SCN1B mRNA] (PMID 35811015)
- S-(1,2-dichlorovinyl)cysteine inhibits the reaction [Lipopolysaccharides results in decreased expression of SCN4A mRNA] (PMID 35811015)
- [S-(1,2-dichlorovinyl)cysteine affects the susceptibility to Lipopolysaccharides] which results in increased expression of SCN8A mRNA (PMID 35811015)
- [S-(1,2-dichlorovinyl)cysteine co-treated with Lipopolysaccharides] results in increased expression of SCN8A mRNA (PMID 35811015)
- [S-(1,2-dichlorovinyl)cysteine affects the susceptibility to Lipopolysaccharides] which results in increased expression of SCOC-AS1 mRNA (PMID 35811015)
- [S-(1,2-dichlorovinyl)cysteine affects the susceptibility to Lipopolysaccharides] which results in increased expression of SCRG1 mRNA (PMID 35811015)
- [S-(1,2-dichlorovinyl)cysteine affects the susceptibility to Lipopolysaccharides] which results in increased expression of SDC4 mRNA (PMID 35811015)
- [Acetaminophen co-treated with Lipopolysaccharides] affects the expression of SDHA mRNA (PMID 31059760)
- [Acetaminophen co-treated with Lipopolysaccharides] results in decreased expression of SDHB mRNA (PMID 31059760)
- 22-hydroxycholesterol promotes the reaction [Lipopolysaccharides results in increased expression of SELE mRNA] (PMID 19426978)
- 24,25-epoxycholesterol promotes the reaction [Lipopolysaccharides results in increased expression of SELE mRNA] (PMID 19426978)
- 3,4-dihydroxyphenylethanol inhibits the reaction [Lipopolysaccharides results in increased expression of SELE protein] (PMID 12615669)
- GW 3965 inhibits the reaction [Lipopolysaccharides results in increased expression of SELE mRNA] (PMID 19426978)
- oleuropein inhibits the reaction [Lipopolysaccharides results in increased expression of SELE protein] (PMID 12615669)
- Quercetin inhibits the reaction [Lipopolysaccharides results in increased expression of SELE mRNA] (PMID 27454768)
- Quercetin inhibits the reaction [Lipopolysaccharides results in increased expression of SELE protein] (PMID 27454768)
- Resveratrol inhibits the reaction [Lipopolysaccharides results in increased expression of SELE protein] (PMID 12615669)
- [S-(1,2-dichlorovinyl)cysteine co-treated with Lipopolysaccharides] results in increased expression of SELE mRNA (PMID 35811015)
- S-(1,2-dichlorovinyl)cysteine inhibits the reaction [Lipopolysaccharides results in increased expression of SELE mRNA] (PMID 35811015)
- T0901317 inhibits the reaction [Lipopolysaccharides results in increased expression of SELE mRNA] (PMID 19426978)
- TLR4 protein affects the reaction [Lipopolysaccharides results in increased expression of SELE mRNA] (PMID 27183587)
- [S-(1,2-dichlorovinyl)cysteine co-treated with Lipopolysaccharides] results in decreased expression of SELENOP mRNA (PMID 35811015)
- [S-(1,2-dichlorovinyl)cysteine affects the susceptibility to Lipopolysaccharides] which results in increased expression of SELPLG mRNA (PMID 35811015)
- S-(1,2-dichlorovinyl)cysteine inhibits the reaction [Lipopolysaccharides results in increased expression of SEMA3A mRNA] (PMID 35811015)
- S-(1,2-dichlorovinyl)cysteine inhibits the reaction [Lipopolysaccharides results in increased expression of SEMA3C mRNA] (PMID 35811015)
- S-(1,2-dichlorovinyl)cysteine inhibits the reaction [Lipopolysaccharides results in increased expression of SEMA3D mRNA] (PMID 35811015)
- [S-(1,2-dichlorovinyl)cysteine co-treated with Lipopolysaccharides] results in increased expression of SEMA3E mRNA (PMID 35811015)
- [S-(1,2-dichlorovinyl)cysteine affects the susceptibility to Lipopolysaccharides] which results in increased expression of SEMA3G mRNA (PMID 35811015)
- [S-(1,2-dichlorovinyl)cysteine co-treated with Lipopolysaccharides] results in decreased expression of SEMA3G mRNA (PMID 35811015)
- [S-(1,2-dichlorovinyl)cysteine affects the susceptibility to Lipopolysaccharides] which results in increased expression of SEMA4C mRNA (PMID 35811015)
- [S-(1,2-dichlorovinyl)cysteine co-treated with Lipopolysaccharides] results in decreased expression of SEMA4C mRNA (PMID 35811015)
- [S-(1,2-dichlorovinyl)cysteine co-treated with Lipopolysaccharides] results in decreased expression of SEMA4D mRNA (PMID 35811015)
- [S-(1,2-dichlorovinyl)cysteine affects the susceptibility to Lipopolysaccharides] which results in increased expression of SEMA5B mRNA (PMID 35811015)
- [S-(1,2-dichlorovinyl)cysteine co-treated with Lipopolysaccharides] results in decreased expression of SEMA6A mRNA (PMID 35811015)
- [S-(1,2-dichlorovinyl)cysteine co-treated with Lipopolysaccharides] results in decreased expression of SEPTIN3 mRNA (PMID 35811015)
- S-(1,2-dichlorovinyl)cysteine inhibits the reaction [Lipopolysaccharides results in decreased expression of SEPTIN7P9 mRNA] (PMID 35811015)
- [S-(1,2-dichlorovinyl)cysteine affects the susceptibility to Lipopolysaccharides] which results in increased expression of SEPTIN9-DT mRNA (PMID 35811015)
- [S-(1,2-dichlorovinyl)cysteine co-treated with Lipopolysaccharides] results in increased expression of SEPTIN9-DT mRNA (PMID 35811015)
- [S-(1,2-dichlorovinyl)cysteine affects the susceptibility to Lipopolysaccharides] which results in increased expression of SERF1A mRNA (PMID 35811015)
- [S-(1,2-dichlorovinyl)cysteine co-treated with Lipopolysaccharides] results in decreased expression of SERHL2 mRNA (PMID 35811015)
- Plant Extracts affects the reaction [Lipopolysaccharides affects the expression of SERPINA1 mRNA] (PMID 28070326)
- [S-(1,2-dichlorovinyl)cysteine affects the susceptibility to Lipopolysaccharides] which results in increased expression of SERPINA2 mRNA (PMID 35811015)
- [S-(1,2-dichlorovinyl)cysteine co-treated with Lipopolysaccharides] results in increased expression of SERPINA2 mRNA (PMID 35811015)
- [S-(1,2-dichlorovinyl)cysteine affects the susceptibility to Lipopolysaccharides] which results in increased expression of SERPINA6 mRNA (PMID 35811015)
- [S-(1,2-dichlorovinyl)cysteine co-treated with Lipopolysaccharides] results in increased expression of SERPINA6 mRNA (PMID 35811015)
- [S-(1,2-dichlorovinyl)cysteine affects the susceptibility to Lipopolysaccharides] which results in increased expression of SERPINA9 mRNA (PMID 35811015)
- [S-(1,2-dichlorovinyl)cysteine co-treated with Lipopolysaccharides] results in increased expression of SERPINA9 mRNA (PMID 35811015)
- [S-(1,2-dichlorovinyl)cysteine affects the susceptibility to Lipopolysaccharides] which results in increased expression of SERPINB12 mRNA (PMID 35811015)
- [S-(1,2-dichlorovinyl)cysteine co-treated with Lipopolysaccharides] results in increased expression of SERPINB13 mRNA (PMID 35811015)
- ochratoxin A inhibits the reaction [Lipopolysaccharides results in increased expression of SERPINB2 mRNA] (PMID 18289624)
- ochratoxin A inhibits the reaction [Lipopolysaccharides results in increased expression of SERPINB2 protein] (PMID 18289624)
- S-(1,2-dichlorovinyl)cysteine inhibits the reaction [Lipopolysaccharides results in increased expression of SERPINB2 mRNA] (PMID 35811015)
- Plant Extracts affects the reaction [Lipopolysaccharides affects the expression of SERPINB4 mRNA] (PMID 28070326)
- [S-(1,2-dichlorovinyl)cysteine affects the susceptibility to Lipopolysaccharides] which results in increased expression of SERPINB4 mRNA (PMID 35811015)
- [S-(1,2-dichlorovinyl)cysteine co-treated with Lipopolysaccharides] results in increased expression of SERPINB4 mRNA (PMID 35811015)
- [S-(1,2-dichlorovinyl)cysteine affects the susceptibility to Lipopolysaccharides] which results in increased expression of SERPINB7 mRNA (PMID 35811015)
- [S-(1,2-dichlorovinyl)cysteine co-treated with Lipopolysaccharides] results in increased expression of SERPINB7 mRNA (PMID 35811015)
- S-(1,2-dichlorovinyl)cysteine inhibits the reaction [Lipopolysaccharides results in increased expression of SERPINB9 mRNA] (PMID 35811015)
- S-(1,2-dichlorovinyl)cysteine inhibits the reaction [Lipopolysaccharides results in increased expression of SERPINB9P1 mRNA] (PMID 35811015)
- bicalutamide inhibits the reaction [Dihydrotestosterone inhibits the reaction [Lipopolysaccharides results in increased expression of SERPINE1 mRNA]] (PMID 16317058)
- Dihydrotestosterone inhibits the reaction [Lipopolysaccharides results in increased expression of SERPINE1 mRNA] (PMID 16317058)
- Indomethacin inhibits the reaction [Lipopolysaccharides results in increased secretion of SERPINE1 protein] (PMID 16320596)
- notoginsenoside R1 inhibits the reaction [Lipopolysaccharides results in increased expression of SERPINE1 mRNA] (PMID 9102164)
- notoginsenoside R1 inhibits the reaction [Lipopolysaccharides results in increased expression of SERPINE1 protein] (PMID 9102164)
- Plant Extracts affects the reaction [Lipopolysaccharides affects the expression of SERPINE1 mRNA] (PMID 28070326)
- [usnic acid co-treated with Lipopolysaccharides] results in decreased expression of SERPINE1 mRNA (PMID 22777745)
- [S-(1,2-dichlorovinyl)cysteine co-treated with Lipopolysaccharides] results in increased expression of SERPINE2 mRNA (PMID 35811015)
- S-(1,2-dichlorovinyl)cysteine inhibits the reaction [Lipopolysaccharides results in increased expression of SERPINE2 mRNA] (PMID 35811015)
- [S-(1,2-dichlorovinyl)cysteine affects the susceptibility to Lipopolysaccharides] which results in increased expression of SERPINF2 mRNA (PMID 35811015)
- [S-(1,2-dichlorovinyl)cysteine affects the susceptibility to Lipopolysaccharides] which results in increased expression of SERPING1 mRNA (PMID 35811015)
- [S-(1,2-dichlorovinyl)cysteine affects the susceptibility to Lipopolysaccharides] which results in increased expression of SERPINI2 mRNA (PMID 35811015)
- [S-(1,2-dichlorovinyl)cysteine co-treated with Lipopolysaccharides] results in increased expression of SERPINI2 mRNA (PMID 35811015)
- [S-(1,2-dichlorovinyl)cysteine affects the susceptibility to Lipopolysaccharides] which results in increased expression of SESN1 mRNA (PMID 35811015)
- [S-(1,2-dichlorovinyl)cysteine co-treated with Lipopolysaccharides] results in decreased expression of SESN1 mRNA (PMID 35811015)
- Lipopolysaccharides inhibits the reaction [Propofol results in decreased expression of SET mRNA] (PMID 35953652)
- Lipopolysaccharides inhibits the reaction [Sevoflurane results in decreased expression of SET mRNA] (PMID 35953652)
- [S-(1,2-dichlorovinyl)cysteine co-treated with Lipopolysaccharides] results in increased expression of SFN mRNA (PMID 35811015)
- [S-(1,2-dichlorovinyl)cysteine affects the susceptibility to Lipopolysaccharides] which results in increased expression of SFTPB mRNA (PMID 35811015)
- [S-(1,2-dichlorovinyl)cysteine affects the susceptibility to Lipopolysaccharides] which results in increased expression of SFXN3 mRNA (PMID 35811015)
- [S-(1,2-dichlorovinyl)cysteine co-treated with Lipopolysaccharides] results in decreased expression of SFXN3 mRNA (PMID 35811015)
- [S-(1,2-dichlorovinyl)cysteine affects the susceptibility to Lipopolysaccharides] which results in increased expression of SGK1 mRNA (PMID 35811015)
- [S-(1,2-dichlorovinyl)cysteine affects the susceptibility to Lipopolysaccharides] which results in increased expression of SGMS2 mRNA (PMID 35811015)
- [S-(1,2-dichlorovinyl)cysteine affects the susceptibility to Lipopolysaccharides] which results in increased expression of SGO1-AS1 mRNA (PMID 35811015)
- [S-(1,2-dichlorovinyl)cysteine affects the susceptibility to Lipopolysaccharides] which results in increased expression of SGPP2 mRNA (PMID 35811015)
- [S-(1,2-dichlorovinyl)cysteine co-treated with Lipopolysaccharides] results in increased expression of SGPP2 mRNA (PMID 35811015)
- [S-(1,2-dichlorovinyl)cysteine co-treated with Lipopolysaccharides] results in increased expression of SGTB mRNA (PMID 35811015)
- [S-(1,2-dichlorovinyl)cysteine affects the susceptibility to Lipopolysaccharides] which results in increased expression of SH2D3A mRNA (PMID 35811015)
- [S-(1,2-dichlorovinyl)cysteine affects the susceptibility to Lipopolysaccharides] which results in increased expression of SH2D3C mRNA (PMID 35811015)
- [S-(1,2-dichlorovinyl)cysteine co-treated with Lipopolysaccharides] results in decreased expression of SH2D3C mRNA (PMID 35811015)
- [S-(1,2-dichlorovinyl)cysteine co-treated with Lipopolysaccharides] results in decreased expression of SH2D4A mRNA (PMID 35811015)
- [S-(1,2-dichlorovinyl)cysteine affects the susceptibility to Lipopolysaccharides] which results in increased expression of SH2D6 mRNA (PMID 35811015)
- [S-(1,2-dichlorovinyl)cysteine co-treated with Lipopolysaccharides] results in increased expression of SH2D6 mRNA (PMID 35811015)
- [S-(1,2-dichlorovinyl)cysteine affects the susceptibility to Lipopolysaccharides] which results in increased expression of SH2D7 mRNA (PMID 35811015)
- [S-(1,2-dichlorovinyl)cysteine co-treated with Lipopolysaccharides] results in increased expression of SH2D7 mRNA (PMID 35811015)
- [S-(1,2-dichlorovinyl)cysteine affects the susceptibility to Lipopolysaccharides] which results in increased expression of SH3GL2 mRNA (PMID 35811015)
- [S-(1,2-dichlorovinyl)cysteine co-treated with Lipopolysaccharides] results in decreased expression of SH3PXD2A-AS1 mRNA (PMID 35811015)
- [S-(1,2-dichlorovinyl)cysteine affects the susceptibility to Lipopolysaccharides] which results in increased expression of SH3RF2 mRNA (PMID 35811015)
- [S-(1,2-dichlorovinyl)cysteine co-treated with Lipopolysaccharides] results in decreased expression of SH3RF2 mRNA (PMID 35811015)
- [S-(1,2-dichlorovinyl)cysteine co-treated with Lipopolysaccharides] results in decreased expression of SH3RF3 mRNA (PMID 35811015)
- [S-(1,2-dichlorovinyl)cysteine affects the susceptibility to Lipopolysaccharides] which results in increased expression of SH3TC1 mRNA (PMID 35811015)
- [S-(1,2-dichlorovinyl)cysteine co-treated with Lipopolysaccharides] results in decreased expression of SH3TC1 mRNA (PMID 35811015)
- S-(1,2-dichlorovinyl)cysteine inhibits the reaction [Lipopolysaccharides results in decreased expression of SH3TC2 mRNA] (PMID 35811015)
- [S-(1,2-dichlorovinyl)cysteine affects the susceptibility to Lipopolysaccharides] which results in increased expression of SH3TC2-DT mRNA (PMID 35811015)
- S-(1,2-dichlorovinyl)cysteine inhibits the reaction [Lipopolysaccharides results in increased expression of SHH mRNA] (PMID 35811015)
- S-(1,2-dichlorovinyl)cysteine inhibits the reaction [Lipopolysaccharides results in increased expression of SHISA3 mRNA] (PMID 35811015)
- S-(1,2-dichlorovinyl)cysteine inhibits the reaction [Lipopolysaccharides results in increased expression of SHISA9 mRNA] (PMID 35811015)
- [S-(1,2-dichlorovinyl)cysteine affects the susceptibility to Lipopolysaccharides] which results in increased expression of SHISAL1 mRNA (PMID 35811015)
- [S-(1,2-dichlorovinyl)cysteine co-treated with Lipopolysaccharides] results in decreased expression of SHISAL2A mRNA (PMID 35811015)
- [S-(1,2-dichlorovinyl)cysteine affects the susceptibility to Lipopolysaccharides] which results in increased expression of SHMT1 mRNA (PMID 35811015)
- [S-(1,2-dichlorovinyl)cysteine co-treated with Lipopolysaccharides] results in decreased expression of SHROOM2 mRNA (PMID 35811015)
- S-(1,2-dichlorovinyl)cysteine promotes the reaction [Lipopolysaccharides results in decreased expression of SHROOM2 mRNA] (PMID 35811015)
- S-(1,2-dichlorovinyl)cysteine inhibits the reaction [Lipopolysaccharides results in increased expression of SHROOM3 mRNA] (PMID 35811015)
- SIGIRR protein affects the susceptibility to Lipopolysaccharides (PMID 19948160)
- SIGIRR protein results in decreased susceptibility to [Lipopolysaccharides results in increased secretion of TNF protein] (PMID 19948160)
- [S-(1,2-dichlorovinyl)cysteine co-treated with Lipopolysaccharides] results in decreased expression of SIGLEC11 mRNA (PMID 35811015)
- [S-(1,2-dichlorovinyl)cysteine co-treated with Lipopolysaccharides] results in decreased expression of SIGLEC16 mRNA (PMID 35811015)
- [S-(1,2-dichlorovinyl)cysteine co-treated with Lipopolysaccharides] results in decreased expression of SIGLEC17P mRNA (PMID 35811015)
- S-(1,2-dichlorovinyl)cysteine inhibits the reaction [Lipopolysaccharides results in decreased expression of SIGLEC18P mRNA] (PMID 35811015)
- [S-(1,2-dichlorovinyl)cysteine affects the susceptibility to Lipopolysaccharides] which results in increased expression of SIGLEC9 mRNA (PMID 35811015)
- [S-(1,2-dichlorovinyl)cysteine co-treated with Lipopolysaccharides] results in decreased expression of SIGLEC9 mRNA (PMID 35811015)
- [S-(1,2-dichlorovinyl)cysteine affects the susceptibility to Lipopolysaccharides] which results in increased expression of SIGLECL1 mRNA (PMID 35811015)
- [S-(1,2-dichlorovinyl)cysteine co-treated with Lipopolysaccharides] results in increased expression of SIGLECL1 mRNA (PMID 35811015)
- [S-(1,2-dichlorovinyl)cysteine affects the susceptibility to Lipopolysaccharides] which results in increased expression of SIK1 mRNA (PMID 35811015)
- [S-(1,2-dichlorovinyl)cysteine co-treated with Lipopolysaccharides] results in increased expression of SIK1 mRNA (PMID 35811015)
- [S-(1,2-dichlorovinyl)cysteine affects the susceptibility to Lipopolysaccharides] which results in increased expression of SIM1 mRNA (PMID 35811015)
- [S-(1,2-dichlorovinyl)cysteine co-treated with Lipopolysaccharides] results in increased expression of SIM1 mRNA (PMID 35811015)
- [S-(1,2-dichlorovinyl)cysteine affects the susceptibility to Lipopolysaccharides] which results in increased expression of SIM2 mRNA (PMID 35811015)
- 2-(4-morpholinyl)-8-phenyl-4H-1-benzopyran-4-one inhibits the reaction [SIRPA protein inhibits the reaction [Lipopolysaccharides results in increased secretion of TNF protein]] (PMID 12805067)
- SIRPA protein inhibits the reaction [Lipopolysaccharides results in increased secretion of TNF protein] (PMID 12805067)
- Wortmannin inhibits the reaction [SIRPA protein inhibits the reaction [Lipopolysaccharides results in increased secretion of TNF protein]] (PMID 12805067)
- [S-(1,2-dichlorovinyl)cysteine affects the susceptibility to Lipopolysaccharides] which results in increased expression of SIRPB2 mRNA (PMID 35811015)
- catalpol inhibits the reaction [Lipopolysaccharides results in decreased expression of SIRT1 protein] (PMID 37436358)
- ginsenoside Rg1 inhibits the reaction [Lipopolysaccharides results in increased expression of SIRT1 protein] (PMID 30918470)
- [Lipopolysaccharides co-treated with Bee Venoms] affects the expression of SIRT1 mRNA (PMID 25561937)
- [Lipopolysaccharides co-treated with Nicotine] results in increased expression of SIRT1 mRNA (PMID 23199342)
- [Lipopolysaccharides co-treated with Nicotine] results in increased expression of SIRT1 protein (PMID 23199342)
- puerarin inhibits the reaction [Lipopolysaccharides results in decreased expression of SIRT1 protein] (PMID 35331853)
- [Resveratrol co-treated with Lipopolysaccharides] results in increased expression of SIRT1 mRNA (PMID 20844277)
- SIRT1 protein affects the reaction [catalpol inhibits the reaction [Lipopolysaccharides results in increased expression of TNF protein]] (PMID 37436358)
- SIRT1 protein inhibits the reaction [[Lipopolysaccharides co-treated with Nicotine] results in increased expression of TNF mRNA] (PMID 23199342)
- SIRT1 protein inhibits the reaction [[Lipopolysaccharides co-treated with Nicotine] results in increased secretion of TNF protein] (PMID 23199342)
- [S-(1,2-dichlorovinyl)cysteine co-treated with Lipopolysaccharides] results in decreased expression of SIT1 mRNA (PMID 35811015)
- S-(1,2-dichlorovinyl)cysteine inhibits the reaction [Lipopolysaccharides results in decreased expression of SIT1 mRNA] (PMID 35811015)
- [S-(1,2-dichlorovinyl)cysteine affects the susceptibility to Lipopolysaccharides] which results in increased expression of SIX4 mRNA (PMID 35811015)
- [S-(1,2-dichlorovinyl)cysteine co-treated with Lipopolysaccharides] results in increased expression of SIX4 mRNA (PMID 35811015)
